A human gene variant entry

Variations
mutations; OmimVar: 607901

Networks
Integrin signaling (nt06548)

Diseases
Leukocyte adhesion deficiency (H00099)

Name of this variant: FERMT3 mutation
KEGG variant 83706v1, Homo sapiens
Type: Loss of function
Gene: FERMT3  FERM domain containing kindlin 3

References
Svensson L et al. Leukocyte adhesion deficiency-III is caused by mutations in KINDLIN3 affecting integrin activation. Nat Med 15:306-12 (2009) PMID:19234463
